pinolenate and coniferonate biosynthesis

Organisms with evidence: Chlamydomonas reinhardtii
Source: MetaCyc

Steps:
1. a [glycerolipid]-linoleate + 2 ferrocytochrome b5 + oxygen + 2 H+ => a [glycerolipid]-pinolenate + 2 ferricytochrome b5 + 2 H2O (EC 1.14.19.12; RXN-13858)
   enzyme: linoleate 5-desaturase [Chlamydomonas reinhardtii], encoded by DES (CHLREDRAFT_182572)
2. a [glycerolipid]-α-linolenate + 2 ferrocytochrome b5 + oxygen + 2 H+ => a [glycerolipid]-coniferonate + 2 ferricytochrome b5 + 2 H2O (EC 1.14.19.12; RXN-13857)
   enzyme: α-linolenate 5-desaturase [Chlamydomonas reinhardtii], encoded by DES (CHLREDRAFT_182572)

Genes (1): DES

Identifier: PWY-7152
Synonyms: pinolenic acid and coniferonic acid biosynthesis
Pathway class: Polyunsaturated Fatty Acid Biosynthesis
Expected taxonomic range: Viridiplantae
